Efnb1
Organism: Mus musculus
Protein name: Ephrin-B1

Receptors in cell-cell communication lists:
1. Ephb2 (Ephrin type-B receptor 2): listed by Baccin 2020, Cain 2020, CellChatDB v2, CellTalkDB, ConnectomeDB2025, Ding 2016, LIANA mouse consensus, NicheNet v1, OmniPath ligrecextra, Skelly 2018, Yuzwa 2016; EPHB signalling; cell-cell contact; stimulation; membrane ligand; curators' verdict: not expressed; PMID 15114347, 28489485, 9233799, 22568954, 29059157, 24003208, 11114742, 9330863, 23331499, 8878483, 9576626
2. Epha4 (Ephrin type-A receptor 4): listed by Baccin 2020, Cain 2020, CellChatDB v2, CellTalkDB, ConnectomeDB2025, Ding 2016, LIANA mouse consensus, NicheNet v1, OmniPath ligrecextra, Skelly 2018; EPHB signalling; cell-cell contact; membrane ligand; curators' verdict: correct; PMID 15114347, 12115675, 22568954, 24003208, 28589441, 9330863
3. Ephb1 (Ephrin type-B receptor 1): listed by Baccin 2020, Cain 2020, CellChatDB v2, CellTalkDB, ConnectomeDB2025, Ding 2016, LIANA mouse consensus, NicheNet v1, OmniPath ligrecextra, Skelly 2018; EPHB signalling; cell-cell contact; inferred from the human pair; stimulation; membrane ligand; curators' verdict: correct; PMID 15114347, 15351694, 11114742, 12223469, 15777695, 22568954, 10669731, 11713248, 9330863, 24003208, 9267020, 23331499
4. Ephb3 (Ephrin type-B receptor 3): listed by Baccin 2020, Cain 2020, CellChatDB v2, CellTalkDB, ConnectomeDB2025, Ding 2016, LIANA mouse consensus, NicheNet v1, OmniPath ligrecextra, Skelly 2018; EPHB signalling; cell-cell contact; stimulation; membrane ligand; curators' verdict: not expressed; PMID 15114347, 11114742, 22568954, 24003208, 9330863, 23331499, 9576626
5. Ephb4 (Ephrin type-B receptor 4): listed by Baccin 2020, Cain 2020, CellChatDB v2, CellTalkDB, ConnectomeDB2025, Ding 2016, LIANA mouse consensus, NicheNet v1, OmniPath ligrecextra, Skelly 2018; EPHB signalling; cell-cell contact; stimulation; membrane ligand; curators' verdict: correct; PMID 15114347, 28408722, 11114742, 22568954, 24003208, 9330863
6. Ephb6 (Ephrin type-B receptor 6): listed by Baccin 2020, Cain 2020, CellTalkDB, ConnectomeDB2025, Ding 2016, LIANA mouse consensus, NicheNet v1, OmniPath ligrecextra, Skelly 2018; membrane ligand; curators' verdict: not expressed; PMID 28408722, 11114742, 11713248, 22568954
7. Erbb2 (Receptor tyrosine-protein kinase erbB-2): listed by Baccin 2020, Cain 2020, ConnectomeDB2025, LIANA mouse consensus, NicheNet v1, OmniPath ligrecextra, Skelly 2018; inferred from the human pair; predicted; membrane ligand; curators' verdict: not expressed; PMID 22279592, 33961781
8. Epha6 (Ephrin type-A receptor 6): listed by Cain 2020, CellTalkDB, LIANA mouse consensus, NicheNet v1, Skelly 2018; predicted; PMID 10792438
9. Egfr (Epidermal growth factor receptor): listed by CellTalkDB, NicheNet v1; predicted; PMID 23811940
10. Epha2 (Ephrin type-A receptor 2): listed by NicheNet v1, OmniPath ligrecextra; predicted; PMID 35922511
11. Epha3 (Ephrin type-A receptor 3): listed by Ding 2016, NicheNet v1; predicted
12. Epha5 (Ephrin type-A receptor 5): listed by CellTalkDB, NicheNet v1; predicted; PMID 10792438
13. Epha7 (Ephrin type-A receptor 7): listed by CellTalkDB, NicheNet v1; predicted; PMID 10792438
14. Epha1 (Ephrin type-A receptor 1): listed by NicheNet v1; predicted
15. Epha8 (Ephrin type-A receptor 8): listed by NicheNet v1; predicted
16. Flt4 (Vascular endothelial growth factor receptor 3): listed by NicheNet v1; predicted
17. Fzd5 (Frizzled-5): listed by NicheNet v1; predicted
18. Fzd6 (Frizzled-6): listed by NicheNet v1; predicted
19. Insr (Insulin receptor): listed by NicheNet v1; predicted
20. Lrp2 (Low-density lipoprotein receptor-related protein 2): listed by NicheNet v1; predicted
21. Lrp6 (Low-density lipoprotein receptor-related protein 6): listed by NicheNet v1; predicted
22. Lrp8 (Low-density lipoprotein receptor-related protein 8): listed by NicheNet v1; predicted
23. Ror2 (Tyrosine-protein kinase transmembrane receptor ROR2): listed by NicheNet v1; predicted
24. Sdc2 (Syndecan-2): listed by NicheNet v1; predicted
25. Src (Proto-oncogene tyrosine-protein kinase Src): listed by Ding 2016
26. Unc5c (Netrin receptor UNC5C): listed by NicheNet v1; predicted